Pathway: UMP biosynthesis via salvage pathway
Organism: Neisseria meningitidis serogroup B (strain ATCC BAA-335 / MC58)

Class: Pyrimidine metabolism

Sub-pathway: UMP from uracil
Step 1 of 1: Uracil phosphoribosyltransferase, gene upp (NMB0774), UniProt Q9K048, EC 2.4.2.9
  UMP + diphosphate = 5-phospho-alpha-D-ribose 1-diphosphate + uracil [RHEA:13017]
  Cofactors: Mg(2+)
  Regulation: Allosterically activated by GTP.
  Function: Catalyzes the conversion of uracil and 5-phospho-alpha-D-ribose 1-diphosphate (PRPP) to UMP and diphosphate.
  Evidence for the pathway: by sequence model
